Organism: Streptomyces coelicolor (strain ATCC BAA-471 / A3(2) / M145)

Member: Purine nucleoside phosphorylase, gene SCO3188, UniProt Q9KYV7, EC 2.4.2.1
  a purine D-ribonucleoside + phosphate = a purine nucleobase + alpha-D-ribose 1-phosphate [RHEA:19805]
  Evidence for the pathway: by sequence model

Pathway: purine nucleoside salvage (purine metabolism) in Streptomyces coelicolor (strain ATCC BAA-471 / A3(2) / M145).
